Relations of Homo sapiens JAG2 in Comparative Toxicogenomics Database, through Pathway Commons
Pathway Commons computed the links between genes from records about chemicals. Many just mean that two genes share a chemical or a treatment in the cited papers.

JAG2 changes the state of AKT1 [PMID 25118938]; NOTCH1 [PMID 25118938].
JAG2 has its expression controlled by PIK3CA [PMID 20453058]; TGFB1 [PMID 30165855].
JAG2 is affected by 17beta-estradiol [PMID 30165855]; 6-propyl-2-thiouracil [PMID 36942326]; Arsenic [PMID 25304211]; Arsenic Trioxide [PMID 23497375]; Copper [PMID 20971185, 24690739]; FR900359 [PMID 37730182]; N(alpha)-methyl-L-tryptophan [PMID 31054353]; T-2 toxin [PMID 34581912, 36695871]; benzo[a]pyrene [PMID 21569818, 27901495, 32234424, 34015484]; benzo[a]pyrene diol epoxide I [PMID 19150397]; bisphenol A [PMID 22576693, 26063408, 32528016]; butan-1-ol [PMID 29432896]; cadmium dichloride [PMID 12160620, 25118938]; calcitriol [PMID 16002434, 26485663]; cisplatin [PMID 21858171, 27392435]; cobalt dichloride [PMID 19320972, 19376846]; crocidolite asbestos [PMID 29523930]; disulfiram [PMID 24690739]; doxorubicin [PMID 16404146]; enzalutamide [PMID 30940724]; ethanol [PMID 29432896]; gold molecular entity [PMID 34973136]; isobutanol [PMID 29432896]; monocrotaline [PMID 36942326]; nickel atom [PMID 14575637].
JAG2 is affected by phenethyl isothiocyanate [PMID 22039516]; piroxicam [PMID 21858171]; silicon dioxide [PMID 25895662]; silver molecular entity [PMID 29703973]; sodium arsenite [PMID 29301061]; sulindac sulfide [PMID 16184548]; tebuconazole [PMID 30458266]; trichostatin A [PMID 14575637]; urethane [PMID 28818685]; valproic acid [PMID 19101580, 25979313, 29154799].